Activation of cGAS-STING signaling following acetylation by KAT5 (Human)
Organism: Homo sapiens
Type: Gene Ontology causal activity model

Activities:
1. protein-lysine-acetyltransferase activity, enabled by KAT5 [direct assay: PMID 32817552]
   input: CGAS [PMID 32817552]
   part of: positive regulation of innate immune response [PMID 32817552]
   directly positively regulates (+) step 2 (CGAS double-stranded DNA binding) [direct assay: PMID 17360565]

2. double-stranded DNA binding, enabled by CGAS [direct assay: PMID 32911482, PMID 32912999]
   occurs in: nucleus [PMID 31544964]
   part of: cGAS/STING signaling pathway [PMID 32911482, PMID 32912999]
   directly positively regulates (+) step 3 (CGAS molecular condensate scaffold activity) [direct assay: PMID 32911482, PMID 32912999]

3. molecular condensate scaffold activity, enabled by CGAS [direct assay: PMID 32911482, PMID 32912999]
   occurs in: nucleus [PMID 31544964]
   part of: cGAS/STING signaling pathway [PMID 32911482, PMID 32912999]
   directly positively regulates (+) step 4 (CGAS 2',3'-cyclic GMP-AMP synthase activity) [direct assay: PMID 30842659, PMID 30842662]

4. 2',3'-cyclic GMP-AMP synthase activity, enabled by CGAS [direct assay: PMID 32911482, PMID 32912999]
   occurs in: nucleus [PMID 31544964]
   part of: cGAS/STING signaling pathway [PMID 32911482, PMID 32912999]

Gene products: CGAS, KAT5